teichuronic acid biosynthesis (B. subtilis 168)

11 reactions in ModelSEED biochemistry, ordered through shared intermediates.

1. UDP-glucose:NAD+ 6-oxidoreductase (rxn00211): H2O + 2 NAD + UDP-glucose <=> 2 NADH + 3 H+ + UDPglucuronate. EC 1.1.1.22; dG'0 -2.5 +/- 0.7 kcal/mol (eQuilibrator)
2. unnamed reaction (rxn43267): UDPglucuronate + N-acetyl-alpha-D-galactosaminyl-(1->6)-N-acetyl-alpha-D-galactosaminyl-diphospho-ditrans,octacis-undecaprenol <=> UDP + H+ + beta-D-GlcA-(1->3)-alpha-D-GalNAc-(1->6)-alpha-D-GalNAc-diphospho-ditrans,octacis-undecaprenol. dG'0 -1.3 +/- 0.6 kcal/mol (eQuilibrator)
3. unnamed reaction (rxn48142): UDPglucuronate + beta-D-GlcA-(1->3)-alpha-D-GalNAc-(1->6)-alpha-D-GalNAc-diphospho-ditrans,octacis-undecaprenol <=> UDP + H+ + beta-D-GlcA-(1->4)-beta-D-GlcA-(1->3)-alpha-D-GalNAc-(1->6)-alpha-D-GalNAc-diphospho-ditrans,octacis-undecaprenol. dG'0 -1.7 +/- 0.6 kcal/mol (eQuilibrator)
4. unnamed reaction (rxn43994): beta-D-GlcA-(1->4)-beta-D-GlcA-(1->3)-alpha-D-GalNAc-(1->6)-alpha-D-GalNAc-diphospho-ditrans,octacis-undecaprenol [inside] <=> beta-D-GlcA-(1->4)-beta-D-GlcA-(1->3)-alpha-D-GalNAc-(1->6)-alpha-D-GalNAc-diphospho-ditrans,octacis-undecaprenol [outside]
5. unnamed reaction (rxn44116): beta-D-GlcA-(1->4)-beta-D-GlcA-(1->3)-alpha-D-GalNAc-(1->6)-alpha-D-GalNAc-diphospho-ditrans,octacis-undecaprenol <=> 2 H+ + 2 Bactoprenyl diphosphate + CPD-19352
6. unnamed reaction (rxn42283): H2O + GlcNAc-(1->4)-MurNAc-pentapeptide-diphosphoundecaprenol + CPD-19352 <=> 2 H+ + Bactoprenyl diphosphate + di-trans,poly-cis-Undecaprenyl phosphate + Bacillus-Teichuronic-Peptidoglycan. EC 2.7.8.M1
7. unnamed reaction (rxn44193): di-trans,poly-cis-Undecaprenyl phosphate + UDP-GalNAc <=> UMP + N-Acetyl-alpha-D-galactosaminyl-diphospho-ditrans,octacis-undecaprenol. EC 2.7.8.40
8. unnamed reaction (rxn45100): N-Acetyl-alpha-D-galactosaminyl-diphospho-ditrans,octacis-undecaprenol + UDP-GalNAc <=> UDP + H+ + N-acetyl-alpha-D-galactosaminyl-(1->6)-N-acetyl-alpha-D-galactosaminyl-diphospho-ditrans,octacis-undecaprenol. dG'0 -3.6 +/- 0.5 kcal/mol (eQuilibrator)
9. UDP-N-acetyl-D-glucosamine 4-epimerase (rxn00295): UDP-N-acetylglucosamine <=> UDP-N-acetyl-D-galactosamine. EC 5.1.3.2, 5.1.3.7; dG'0 -0.6 +/- 0.0 kcal/mol (openTECR)
10. UDPG dehydrogenase (rxn27418): H2O + 2 NAD + UDP-GLUCOSE <=> 2 NADH + 3 H+ + UDPglucuronate. EC 1.1.1.22; dG'0 -3.2 +/- 0.7 kcal/mol (eQuilibrator)
11. unnamed reaction (rxn44937): UDP-N-acetylglucosamine <=> UDP-GalNAc. EC 5.1.3.7; dG'0 -0.6 +/- 0.0 kcal/mol (openTECR)

Classes: Cell Wall Biosynthesis; Cell Structure Biosynthesis

Contains: UDP-α-D-glucuronate biosynthesis (from UDP-glucose); UDP-N-acetyl-D-galactosamine biosynthesis I